MNXR206308: reaction in the MetaNetX namespace

Reaction: 1-tetradecanoyl-sn-glycero-3-phosphoethanolamine + R total 2 position = 1,2-distearoylphosphatidylethanolamine + H2O
Not balanced or not checked.
Compounds:
- 1-tetradecanoyl-sn-glycero-3-phosphoethanolamine (MNXM1369092; chebi:84299), C19H40NO7P, charge 0, SMILES CCCCCCCCCCCCCC(=O)OC[C@@H](O)COP(=O)([O-])OCC[NH3+]
- R total 2 position (MNXM1563867; vmhM:Rtotal2), CO2*, charge -1, SMILES [*]C(=O)[O-]
- 1,2-distearoylphosphatidylethanolamine (MNXM733922; chebi:47764), C41H82NO8P, charge 0, SMILES CCCCCCCCCCCCCCCCCC(=O)OCC(COP(=O)(O)OCCN)OC(=O)CCCCCCCCCCCCCCCCC
- H2O (WATER; mnx:WATER), H2O, charge 0, SMILES [H]O[H]

The same reaction in each source database:
- VMH PEDH14_HSPLA2: Water + phosphatidylethanolamine => h + R total 2 position + 1-Myristoylglycerophosphoethanolamine (C14:0 Pe)
